Pathway figure: Paediatric obesity: a systematic review and pathway mapping of metabolic alterations underlying early disease processes
Paper: Paediatric obesity: a systematic review and pathway mapping of metabolic alterations underlying early disease processes. Margot De Spiegeleer, et al. Mol Med. 2021;27:145. PMC8571978, F3

Caption: Visualisation of alterations in carbohydrate metabolism. Overview of altered carbohydrate metabolism and points of intersection with lipid and amino acid metabolism in childhood obesity. Black arrows indicate reactions, whilst red and blue arrows, respectively, indicate down- and upregulation of metabolites. Created with www.BioRender.com. G-6-P, glucose-6-phosphate; F-6-P, fructose-6-phosphate; BCAA, branched-chain amino acid; ROS reactive oxygen species; TG, triglyceride; LCFA, long-chain fatty acid; UA, uric acid; mTOR, mammalian target of rapamycin
